Drug: Squalane (NF)
KEGG drug D05915

[Properties]
  Formula: C30H62
  Exact mass: 422.4852
  Mol weight: 422.81

[Efficacy]
  Pharmaceutic aid (vehicle, oleaginous)

[Cross-references]
  CAS: 111-01-3
  PubChem: 47207573
  LigandBox: D05915
  J-GLOBAL: J1.982H
